Relations of Homo sapiens LINC02348 in Comparative Toxicogenomics Database, through Pathway Commons

LINC02348 is affected by birabresib [PMID 35486664]; perfluorononanoic acid [PMID 32588087]; perfluorooctane-1-sulfonic acid [PMID 32588087, 36864359].